Text mining of the figure suggests these Homo sapiens genes: ELK3, EPHB1, SLC6A2, BPIFA4P, MCL1, PUM3

Caption: Analysis of the correlation network between KEGG Leve3 and carcass quality, rumen fermentation (A), and the top 20 microbial genera (B). The square in the figure represents the pathway, while the circle represents the genus or environmental indicator. Their size and color depth (green to purple) represent the degree of the relevant objects in the legend on the right. The purple and green nodes represent their centrality. The lines connected to nodes indicate significant correlations between species, and the thickness of the lines indicates the strength of the correlation. (|r| > 0.5, p < 0.05), gold and silver represent positive and negative correlations, respectively
Paper: The Effects of Composite Alkali-Stored Spent Hypsizygus marmoreus Substrate on Carcass Quality, Rumen Fermentation, and Rumen Microbial Diversity in Goats. Shuiling Qiu, et al. Animals (Basel). 2024 Jan;14(1). PMC10778354, F5
Pathway figure: Analysis of the correlation network between KEGG Leve3 and carcass quality, rumen fermentation (A), and the top 20 microbial genera (B)
